Ascorbic Acid (part 4 of 4)
Mus musculus, Comparative Toxicogenomics Database, MeSH D001205

- [Ascorbic Acid co-treated with ferrous sulfate] results in increased membrane lipid catabolic process, in Chondrocytes, Cells, Cultured (PMID 23692848)
- [[Ascorbic Acid co-treated with ferrous sulfate] results in increased membrane lipid catabolic process] which results in increased abundance of 8-epi-prostaglandin F2alpha, in Chondrocytes, Cells, Cultured (PMID 23692848)
- [Ascorbic Acid co-treated with Vitamin E co-treated with Thioctic Acid] inhibits the reaction [Hexachlorocyclohexane results in increased membrane lipid catabolic process], in Testis (PMID 21452598)
- [Ascorbic Acid co-treated with Vitamin E] results in decreased membrane lipid catabolic process, in Cornea, Endothelium, Cells, Cultured (PMID 16187034)
- Ascorbic Acid results in decreased membrane lipid catabolic process, in Skin (PMID 12763288)
- CAT protein inhibits the reaction [[Ascorbic Acid co-treated with ferrous sulfate] results in increased membrane lipid catabolic process], in Chondrocytes, Cells, Cultured (PMID 23692848)
- CAT protein inhibits the reaction [[[Ascorbic Acid co-treated with ferrous sulfate] results in increased membrane lipid catabolic process] which results in increased abundance of 8-epi-prostaglandin F2alpha], in Chondrocytes, Cells, Cultured (PMID 23692848)
- Enkephalin, Leucine-2-Alanine inhibits the reaction [[ferrous sulfate co-treated with Ascorbic Acid] results in increased membrane lipid catabolic process], in Brain (PMID 9765353)
- [Ferrous Compounds co-treated with Ascorbic Acid] results in increased membrane lipid catabolic process, in Blood Cells, Lymphocytes, Cell Line, Tumor (PMID 8900400)
- [ferrous sulfate co-treated with Ascorbic Acid] results in increased membrane lipid catabolic process, in Brain (PMID 9765353)
- Glutathione inhibits the reaction [[ferrous sulfate co-treated with Ascorbic Acid] results in increased membrane lipid catabolic process], in Brain (PMID 9765353)
- Mn(III) 5,10,15,20-tetrakis(N-methylpyridinium-2-yl)porphyrin inhibits the reaction [[Ascorbic Acid co-treated with ferrous sulfate] results in increased membrane lipid catabolic process], in Chondrocytes, Cells, Cultured (PMID 23692848)
- Mn(III) 5,10,15,20-tetrakis(N-methylpyridinium-2-yl)porphyrin inhibits the reaction [[[Ascorbic Acid co-treated with ferrous sulfate] results in increased membrane lipid catabolic process] which results in increased abundance of 8-epi-prostaglandin F2alpha], in Chondrocytes, Cells, Cultured (PMID 23692848)
- Vitamin E affects the reaction [[Ferrous Compounds co-treated with Ascorbic Acid] results in increased membrane lipid catabolic process], in Blood Cells, Lymphocytes, Cell Line, Tumor (PMID 8900400)
- [Vitamin E co-treated with edelfosine] inhibits the reaction [[Ferrous Compounds co-treated with Ascorbic Acid] results in increased membrane lipid catabolic process], in Blood Cells, Lymphocytes, Cell Line, Tumor (PMID 8900400)
- Ascorbic Acid inhibits the reaction [glycidamide results in increased micronucleus organization], in Sertoli Cells, Cell Line (PMID 32632975)
- Anabasine inhibits the reaction [[tetramethyl-p-phenylenediamine co-treated with Ascorbic Acid] results in increased mitochondrial electron transport, cytochrome c to oxygen], in Brain, Mitochondria (PMID 34089800)
- Anabasine inhibits the reaction [[[tetramethyl-p-phenylenediamine co-treated with Ascorbic Acid] results in increased mitochondrial electron transport, cytochrome c to oxygen] which results in increased positive regulation of mitochondrial membrane potential], in Brain, Mitochondria (PMID 34089800)
- [tetramethyl-p-phenylenediamine co-treated with Ascorbic Acid] results in increased mitochondrial electron transport, cytochrome c to oxygen, in Brain, Mitochondria (PMID 34089800)
- [[tetramethyl-p-phenylenediamine co-treated with Ascorbic Acid] results in increased mitochondrial electron transport, cytochrome c to oxygen] which results in increased positive regulation of mitochondrial membrane potential, in Brain, Mitochondria (PMID 34089800)
- Ascorbic Acid inhibits the reaction [[HTT gene mutant form results in increased susceptibility to Cadmium Chloride] which results in increased negative regulation of cell population proliferation], in Corpus Striatum, Neurons, Cell Line (PMID 30399392)
- [Diethylnitrosamine results in increased negative regulation of L-ascorbic acid biosynthetic process] which results in decreased abundance of Ascorbic Acid, in Plasma (PMID 32805337)
- Ascorbic Acid inhibits the reaction [methylmercuric chloride results in decreased neuron projection development], in Cerebral Cortex, Neurons, Cells, Cultured (PMID 30075218)
- [Ascorbic Acid co-treated with beta-glycerophosphoric acid co-treated with Dexamethasone co-treated with INS1 protein] results in increased ossification, in Bone Marrow Cells, Cells, Cultured (PMID 25062436)
- [Ascorbic Acid co-treated with beta-glycerophosphoric acid] results in increased ossification, in Skull, Osteoblasts, Cell Line (PMID 32324263)
- [beta-glycerophosphoric acid co-treated with Ascorbic Acid] results in increased ossification, in Osteoblasts, Cell Line, Transformed (PMID 38914176)
- [[beta-glycerophosphoric acid co-treated with Ascorbic Acid] results in increased ossification] which results in increased osteoblast differentiation, in Osteoblasts, Cell Line, Transformed (PMID 38914176)
- [Dexamethasone co-treated with Ascorbic Acid co-treated with beta-glycerophosphoric acid] results in increased ossification, in RAW 264.7 Cells (PMID 38081572)
- [Dexamethasone co-treated with Ascorbic Acid co-treated with beta-glycerophosphoric acid] results in increased ossification, in Skull, Osteoblasts, Cell Line (PMID 38081572)
- Particulate Matter inhibits the reaction [[beta-glycerophosphoric acid co-treated with Ascorbic Acid] results in increased ossification], in Osteoblasts, Cell Line, Transformed (PMID 38914176)
- [Ascorbic Acid co-treated with beta-glycerophosphoric acid co-treated with Dexamethasone] results in increased osteoblast differentiation, in Bone and Bones, Cell Line (PMID 30312686)
- [Ascorbic Acid co-treated with beta-glycerophosphoric acid] results in increased osteoblast differentiation, in Bone and Bones, Cell Line (PMID 30731080)
- [beta-glycerophosphoric acid co-treated with Ascorbic Acid] results in increased osteoblast differentiation, in Osteoblasts, Cell Line, Transformed (PMID 38914176)
- [Dexamethasone co-treated with Ascorbic Acid co-treated with beta-glycerophosphoric acid] results in increased osteoblast differentiation, in Mesenchymal Stem Cells, Cells, Cultured (PMID 28921615)
- Diethylhexyl Phthalate inhibits the reaction [[Dexamethasone co-treated with Ascorbic Acid co-treated with beta-glycerophosphoric acid] results in increased osteoblast differentiation], in Mesenchymal Stem Cells, Cells, Cultured (PMID 28921615)
- [lead nitrate results in increased abundance of Lead] inhibits the reaction [[Ascorbic Acid co-treated with beta-glycerophosphoric acid] results in increased osteoblast differentiation], in Bone and Bones, Cell Line (PMID 30731080)
- mono-(2-ethylhexyl)phthalate inhibits the reaction [[Dexamethasone co-treated with Ascorbic Acid co-treated with beta-glycerophosphoric acid] results in increased osteoblast differentiation], in Mesenchymal Stem Cells, Cells, Cultured (PMID 28921615)
- [BMP2 protein co-treated with Ascorbic Acid co-treated with beta-glycerophosphoric acid] results in increased osteoclast differentiation, in Bone and Bones, Cell Line (PMID 26319416)
- [[BMP2 protein co-treated with Ascorbic Acid co-treated with beta-glycerophosphoric acid] results in increased osteoclast differentiation] which results in decreased expression of SREBF2 mRNA, in Bone and Bones, Cell Line (PMID 26319416)
- [[BMP2 protein co-treated with Ascorbic Acid co-treated with beta-glycerophosphoric acid] results in increased osteoclast differentiation] which results in increased expression of SREBF1 mRNA, in Bone and Bones, Cell Line (PMID 26319416)
- 4-(4-fluorophenyl)-2-(4-hydroxyphenyl)-5-(4-pyridyl)imidazole inhibits the reaction [[[Dexamethasone co-treated with beta-glycerophosphoric acid co-treated with Ascorbic Acid] co-treated with fasudil] results in increased positive regulation of alkaline phosphatase activity], in Bone Marrow, Mesenchymal Stem Cells, Cells, Cultured (PMID 31935364)
- [[Dexamethasone co-treated with beta-glycerophosphoric acid co-treated with Ascorbic Acid] co-treated with fasudil] results in increased positive regulation of alkaline phosphatase activity, in Bone Marrow, Mesenchymal Stem Cells, Cells, Cultured (PMID 31935364)
- Ascorbic Acid inhibits the reaction [Vincristine results in increased positive regulation of astrocyte activation], in Spinal Cord, Astrocytes (PMID 34286406)
- 4-(4-fluorophenyl)-2-(4-hydroxyphenyl)-5-(4-pyridyl)imidazole inhibits the reaction [[[Dexamethasone co-treated with beta-glycerophosphoric acid co-treated with Ascorbic Acid] co-treated with fasudil] results in increased positive regulation of biomineral tissue development], in Bone Marrow, Mesenchymal Stem Cells, Cells, Cultured (PMID 31935364)
- [Ascorbic Acid co-treated with beta-glycerophosphoric acid co-treated with Dexamethasone] results in increased positive regulation of biomineral tissue development, in Embryonic Stem Cells, Cell Line (PMID 28189605)
- [[Ascorbic Acid co-treated with Dexamethasone co-treated with beta-glycerophosphoric acid] results in increased positive regulation of extracellular matrix constituent secretion] which results in increased positive regulation of biomineral tissue development, in Mesenchymal Stem Cells, Cells, Cultured (PMID 26492236)
- [[Ascorbic Acid co-treated with Dexamethasone co-treated with beta-glycerophosphoric acid] results in increased positive regulation of extracellular matrix constituent secretion] which results in increased positive regulation of biomineral tissue development, in Osteoblasts, Cell Line (PMID 26492236)
- [[Dexamethasone co-treated with beta-glycerophosphoric acid co-treated with Ascorbic Acid] co-treated with fasudil] results in increased positive regulation of biomineral tissue development, in Bone Marrow, Mesenchymal Stem Cells, Cells, Cultured (PMID 31935364)
- N-(oxo-5,6-dihydrophenanthridin-2-yl)-N,N-dimethylacetamide hydrochloride inhibits the reaction [[[Ascorbic Acid co-treated with Dexamethasone co-treated with beta-glycerophosphoric acid] results in increased positive regulation of extracellular matrix constituent secretion] which results in increased positive regulation of biomineral tissue development], in Mesenchymal Stem Cells, Cells, Cultured (PMID 26492236)
- N-(oxo-5,6-dihydrophenanthridin-2-yl)-N,N-dimethylacetamide hydrochloride inhibits the reaction [[[Ascorbic Acid co-treated with Dexamethasone co-treated with beta-glycerophosphoric acid] results in increased positive regulation of extracellular matrix constituent secretion] which results in increased positive regulation of biomineral tissue development], in Osteoblasts, Cell Line (PMID 26492236)
- Ascorbic Acid inhibits the reaction [Vincristine results in increased positive regulation of calcium ion import across plasma membrane], in Astrocytes, Cells, Cultured (PMID 34286406)
- Ascorbic Acid inhibits the reaction [3,3'-diethyloxacarbocyanine results in increased positive regulation of cell death], in Dopaminergic Neurons, Cell Line (PMID 27510327)
- Ascorbic Acid inhibits the reaction [3,3'-dipropyl-2,2'-thiadicarbocyanine results in increased positive regulation of cell death], in Dopaminergic Neurons, Cell Line (PMID 27510327)
- Ascorbic Acid inhibits the reaction [3,3'-dipropylthiacarbocyanine results in increased positive regulation of cell death], in Dopaminergic Neurons, Cell Line (PMID 27510327)
- Ascorbic Acid inhibits the reaction [Rotenone results in increased positive regulation of cell death], in Dopaminergic Neurons, Cell Line (PMID 27510327)
- Ascorbic Acid results in increased positive regulation of cell death, in Embryonic Stem Cells, Cells, Cultured (PMID 25786529)
- Ascorbic Acid promotes the reaction [Quartz results in decreased positive regulation of cell population proliferation], in RAW 264.7 Cells (PMID 27381660)
- Ascorbic Acid results in decreased positive regulation of cell population proliferation, in Neuroglia, Cell Line, Tumor (PMID 23859036)
- 4-(4-fluorophenyl)-2-(4-hydroxyphenyl)-5-(4-pyridyl)imidazole inhibits the reaction [[[Dexamethasone co-treated with beta-glycerophosphoric acid co-treated with Ascorbic Acid] co-treated with fasudil] results in increased positive regulation of collagen biosynthetic process], in Bone Marrow, Mesenchymal Stem Cells, Cells, Cultured (PMID 31935364)
- [[Dexamethasone co-treated with beta-glycerophosphoric acid co-treated with Ascorbic Acid] co-treated with fasudil] results in increased positive regulation of collagen biosynthetic process, in Bone Marrow, Mesenchymal Stem Cells, Cells, Cultured (PMID 31935364)
- [Ascorbic Acid co-treated with Dexamethasone co-treated with beta-glycerophosphoric acid] results in increased positive regulation of extracellular matrix constituent secretion, in Mesenchymal Stem Cells, Cells, Cultured (PMID 26492236)
- [Ascorbic Acid co-treated with Dexamethasone co-treated with beta-glycerophosphoric acid] results in increased positive regulation of extracellular matrix constituent secretion, in Osteoblasts, Cell Line (PMID 26492236)
- N-(oxo-5,6-dihydrophenanthridin-2-yl)-N,N-dimethylacetamide hydrochloride inhibits the reaction [[Ascorbic Acid co-treated with Dexamethasone co-treated with beta-glycerophosphoric acid] results in increased positive regulation of extracellular matrix constituent secretion], in Mesenchymal Stem Cells, Cells, Cultured (PMID 26492236)
- N-(oxo-5,6-dihydrophenanthridin-2-yl)-N,N-dimethylacetamide hydrochloride inhibits the reaction [[Ascorbic Acid co-treated with Dexamethasone co-treated with beta-glycerophosphoric acid] results in increased positive regulation of extracellular matrix constituent secretion], in Osteoblasts, Cell Line (PMID 26492236)
- [[Ascorbic Acid co-treated with ferrous sulfate] results in increased degradation of Hyaluronic Acid] which results in increased positive regulation of inflammatory response, in Chondrocytes, Cells, Cultured (PMID 23692848)
- CAT protein inhibits the reaction [[[Ascorbic Acid co-treated with ferrous sulfate] results in increased degradation of Hyaluronic Acid] which results in increased positive regulation of inflammatory response], in Chondrocytes, Cells, Cultured (PMID 23692848)
- Mn(III) 5,10,15,20-tetrakis(N-methylpyridinium-2-yl)porphyrin inhibits the reaction [[[Ascorbic Acid co-treated with ferrous sulfate] results in increased degradation of Hyaluronic Acid] which results in increased positive regulation of inflammatory response], in Chondrocytes, Cells, Cultured (PMID 23692848)
- [Ascorbic Acid co-treated with ferrous sulfate] results in increased positive regulation of NF-kappaB transcription factor activity, in Chondrocytes, Cells, Cultured (PMID 23692848)
- CAT protein inhibits the reaction [[Ascorbic Acid co-treated with ferrous sulfate] results in increased positive regulation of NF-kappaB transcription factor activity], in Chondrocytes, Cells, Cultured (PMID 23692848)
- Mn(III) 5,10,15,20-tetrakis(N-methylpyridinium-2-yl)porphyrin inhibits the reaction [[Ascorbic Acid co-treated with ferrous sulfate] results in increased positive regulation of NF-kappaB transcription factor activity], in Chondrocytes, Cells, Cultured (PMID 23692848)
- [Ascorbic Acid co-treated with beta-glycerophosphoric acid co-treated with Dexamethasone] results in increased positive regulation of osteoblast differentiation, in Embryonic Stem Cells, Cell Line (PMID 28189605)
- [Ascorbic Acid co-treated with beta-glycerophosphoric acid] results in increased positive regulation of osteoblast differentiation, in Skull, Osteoblasts, Cells, Cultured (PMID 31150804)
- [Ascorbic Acid co-treated with beta-glycerophosphoric acid] results in increased positive regulation of osteoblast differentiation, in Osteoblasts, Cell Line (PMID 32156525)
- [Ascorbic Acid co-treated with Dexamethasone co-treated with beta-glycerophosphoric acid] results in increased positive regulation of osteoblast differentiation, in Mesenchymal Stem Cells, Cells, Cultured (PMID 26492236)
- [Ascorbic Acid co-treated with Dexamethasone co-treated with beta-glycerophosphoric acid] results in increased positive regulation of osteoblast differentiation, in Osteoblasts, Cell Line (PMID 26492236)
- cadmium sulfate inhibits the reaction [[Ascorbic Acid co-treated with beta-glycerophosphoric acid co-treated with Dexamethasone] results in increased positive regulation of osteoblast differentiation], in Embryonic Stem Cells, Cell Line (PMID 28189605)
- [Dexamethasone co-treated with beta-glycerophosphoric acid co-treated with Ascorbic Acid] results in increased positive regulation of osteoblast differentiation, in Bone Marrow, Mesenchymal Stem Cells, Cells, Cultured (PMID 31935364)
- N-(oxo-5,6-dihydrophenanthridin-2-yl)-N,N-dimethylacetamide hydrochloride inhibits the reaction [[Ascorbic Acid co-treated with Dexamethasone co-treated with beta-glycerophosphoric acid] results in increased positive regulation of osteoblast differentiation], in Mesenchymal Stem Cells, Cells, Cultured (PMID 26492236)
- N-(oxo-5,6-dihydrophenanthridin-2-yl)-N,N-dimethylacetamide hydrochloride inhibits the reaction [[Ascorbic Acid co-treated with Dexamethasone co-treated with beta-glycerophosphoric acid] results in increased positive regulation of osteoblast differentiation], in Osteoblasts, Cell Line (PMID 26492236)
- 4-(4-fluorophenyl)-2-(4-hydroxyphenyl)-5-(4-pyridyl)imidazole inhibits the reaction [[[Dexamethasone co-treated with beta-glycerophosphoric acid co-treated with Ascorbic Acid] co-treated with fasudil] results in increased positive regulation of p38MAPK cascade], in Bone Marrow, Mesenchymal Stem Cells, Cells, Cultured (PMID 31935364)
- [[Dexamethasone co-treated with beta-glycerophosphoric acid co-treated with Ascorbic Acid] co-treated with fasudil] results in increased positive regulation of p38MAPK cascade, in Bone Marrow, Mesenchymal Stem Cells, Cells, Cultured (PMID 31935364)
- Ascorbic Acid inhibits the reaction [Vincristine results in increased positive regulation of protein serine/threonine kinase activity], in Spinal Cord (PMID 34286406)
- Ascorbic Acid inhibits the reaction [Vincristine results in increased positive regulation of protein serine/threonine kinase activity], in Astrocytes, Cells, Cultured (PMID 34286406)
- [Ascorbic Acid co-treated with ferrous sulfate] results in increased positive regulation of reactive oxygen species biosynthetic process, in Chondrocytes, Cells, Cultured (PMID 23692848)
- Ascorbic Acid inhibits the reaction [3,3'-diethyloxacarbocyanine results in increased positive regulation of reactive oxygen species biosynthetic process], in Dopaminergic Neurons, Cell Line (PMID 27510327)
- Ascorbic Acid inhibits the reaction [3,3'-dipropyl-2,2'-thiadicarbocyanine results in increased positive regulation of reactive oxygen species biosynthetic process], in Dopaminergic Neurons, Cell Line (PMID 27510327)
- Ascorbic Acid inhibits the reaction [3,3'-dipropylthiacarbocyanine results in increased positive regulation of reactive oxygen species biosynthetic process], in Dopaminergic Neurons, Cell Line (PMID 27510327)
- Ascorbic Acid inhibits the reaction [[HTT gene mutant form results in increased susceptibility to Cadmium Chloride] which results in increased positive regulation of reactive oxygen species biosynthetic process], in Corpus Striatum, Neurons, Cell Line (PMID 30399392)
- Ascorbic Acid inhibits the reaction [Rotenone results in increased positive regulation of reactive oxygen species biosynthetic process], in Dopaminergic Neurons, Cell Line (PMID 27510327)
- CAT protein inhibits the reaction [[Ascorbic Acid co-treated with ferrous sulfate] results in increased positive regulation of reactive oxygen species biosynthetic process], in Chondrocytes, Cells, Cultured (PMID 23692848)
- Glutathione inhibits the reaction [[Ascorbic Acid co-treated with ferrous sulfate] results in increased positive regulation of reactive oxygen species biosynthetic process], in Chondrocytes, Cells, Cultured (PMID 23692848)
- Mn(III) 5,10,15,20-tetrakis(N-methylpyridinium-2-yl)porphyrin inhibits the reaction [[Ascorbic Acid co-treated with ferrous sulfate] results in increased positive regulation of reactive oxygen species biosynthetic process], in Chondrocytes, Cells, Cultured (PMID 23692848)
- SOD1 protein inhibits the reaction [[Ascorbic Acid co-treated with ferrous sulfate] results in increased positive regulation of reactive oxygen species biosynthetic process], in Chondrocytes, Cells, Cultured (PMID 23692848)
- Ascorbic Acid results in increased positive regulation of reactive oxygen species metabolic process, in Liver (PMID 25305479)
- Ascorbic Acid results in decreased positive regulation of stem cell differentiation, in Embryonic Stem Cells, Cells, Cultured (PMID 25786529)
- Ascorbic Acid inhibits the reaction [Carbamazepine metabolite results in increased protein modification process], in Liver, Microsomes (PMID 8723729)
- Ascorbic Acid inhibits the reaction [Cadmium Chloride results in increased protein oxidation], in Brain (PMID 18548748)
- Ascorbic Acid inhibits the reaction [Cadmium Chloride results in increased reactive oxygen species biosynthetic process], in Brain (PMID 18548748)
- Ascorbic Acid inhibits the reaction [Cadmium Chloride results in increased reactive oxygen species biosynthetic process] (PMID 29158198)
- Ascorbic Acid inhibits the reaction [Oxygen deficiency results in increased reactive oxygen species biosynthetic process], in Myocytes, Cardiac, Cells, Cultured (PMID 31610156)
- Ascorbic Acid inhibits the reaction [[Diquat affects reactive oxygen species metabolic process] which results in increased abundance of Reactive Oxygen Species], in Jejunum (PMID 33475796)
- Ascorbic Acid inhibits the reaction [sodium arsenite affects regulation of glucose metabolic process], in Liver (PMID 38185084)
- [Selenium co-treated with Vitamin A co-treated with Ascorbic Acid co-treated with Vitamin E] inhibits the reaction [6-hydroxy-5-((p- sulfophenyl)azo)-2-naphthalenesulfonic acid disodium salt results in increased replication-born double-strand break repair via sister chromatid exchange], in Bone Marrow (PMID 22342611)
- [Ascorbic Acid co-treated with ferrous sulfate] results in increased respiratory burst involved in inflammatory response, in Chondrocytes, Cells, Cultured (PMID 23692848)
- CAT protein inhibits the reaction [[Ascorbic Acid co-treated with ferrous sulfate] results in increased respiratory burst involved in inflammatory response], in Chondrocytes, Cells, Cultured (PMID 23692848)
- Mn(III) 5,10,15,20-tetrakis(N-methylpyridinium-2-yl)porphyrin inhibits the reaction [[Ascorbic Acid co-treated with ferrous sulfate] results in increased respiratory burst involved in inflammatory response], in Chondrocytes, Cells, Cultured (PMID 23692848)
- Ascorbic Acid inhibits the reaction [Amiodarone results in increased response to oxidative stress], in Hepatocytes, Cells, Cultured (PMID 17487265)
- Ascorbic Acid inhibits the reaction [Morphine results in increased response to oxidative stress], in Liver (PMID 15379780)
- Ascorbic Acid results in decreased response to oxidative stress, in Blastocyst (PMID 12477524)
- [Ferrous Compounds co-treated with Ascorbic Acid] results in increased response to oxidative stress, in Blood Cells, Lymphocytes, Cell Line, Tumor (PMID 8900400)
- Ascorbic Acid inhibits the reaction [phenylhydrazine results in increased RNA catabolic process], in Testis (PMID 30140404)
- Ascorbic Acid inhibits the reaction [phenylhydrazine results in decreased spermatid development], in Testis (PMID 30140404)
- Ascorbic Acid inhibits the reaction [Dexamethasone results in decreased spermatogenesis], in Spermatocytes (PMID 30526067)
- Ascorbic Acid inhibits the reaction [Dexamethasone results in decreased spermatogenesis], in Spermatids (PMID 30526067)
- Ascorbic Acid inhibits the reaction [phenylhydrazine results in increased sperm DNA condensation], in Testis, Spermatozoa (PMID 30140404)
- Ascorbic Acid inhibits the reaction [Cadmium Chloride results in decreased sperm motility], in Spermatozoa (PMID 29158198)
- Ascorbic Acid inhibits the reaction [Dexamethasone results in decreased sperm motility], in Spermatozoa (PMID 30526067)
- Ascorbic Acid inhibits the reaction [phenylhydrazine results in decreased sperm motility], in Testis (PMID 30140404)
- Ascorbic Acid inhibits the reaction [Cadmium Chloride results in increased superoxide anion generation], in Brain (PMID 18548748)
- Ascorbic Acid inhibits the reaction [Diquat results in decreased superoxide dismutase activity], in Serum (PMID 33475796)
- Ascorbic Acid inhibits the reaction [Diquat results in decreased superoxide dismutase activity], in Jejunum (PMID 33475796)
- Ascorbic Acid inhibits the reaction [fipronil results in decreased superoxide dismutase activity], in Liver (PMID 25721553)
- Ascorbic Acid inhibits the reaction [glycidamide results in decreased superoxide dismutase activity], in Sertoli Cells, Cell Line (PMID 32632975)
- Ascorbic Acid results in increased superoxide dismutase activity, in Hippocampus (PMID 29572072)
- Ascorbic Acid inhibits the reaction [[Dexamethasone affects testosterone biosynthetic process] which results in decreased abundance of Testosterone], in Serum (PMID 30526067)
- Ascorbic Acid inhibits the reaction [phenylhydrazine results in decreased testosterone secretion], in Serum (PMID 30140404)
